Pathway figure: Immunomodulatory gut microbiome pathways and molecules are associated with IMCV
Paper: Immune–Microbiome Coordination Defines Interferon Setpoints in Healthy Humans. Joel Babdor, et al. Cell. 2026 May 14;189(10). PMC13137166, F6
Possible Homo sapiens genes, matched automatically to the figure's text: GAL, SI, APP

Caption: A. Associations between microbiome pathway abundances and IMCV. Linear regression and BH correction (adj.p <0.1) and MOFA feature weight(|FW| >0.45) were used. Table S6 includes all pathways associated with IMCV.B. Associations between stool metabolites and IMCV. Linear regression and BH correction (adj.p <0.1) and and MOFA feature weight(|FW| >0.45) were used. Table S6 includes all metabolites associated with IMCV.C. Species contribution to acetate biosynthesis pathway genomic content. Major contributors (gene family prevalence across the cohort >25% and median contribution to total gene copy number >0.05) are shown. All contributors documented in Table S7.D-F. Species contribution to genomic content of gene families for SCFA biosynthesis (D), polyamine metabolism (E), Kdo2-lipid A (LPS-endotoxin) biosynthesis (F). Major contributors (20 species with highest median contribution to total gene copy number, among species with median contribution >0.05 and gene family prevalence across the cohort >10%) are shown. All contributors documented in Table S7.G. Spearman correlations and linear regression lines between microbiome composite score (median of microbiome features associated with IMCV) and tonic-IFN response gene signature (median expression of core genes) across top cell subsets.H. Volcano plot of associations between IMCV and frequencies of co-abundant modules of SGBs. Individual SGB associations with IMCV are documented in Table S6.I-J. Scatter plots showing SGB module membership scores and coefficients of associations with IMCV in modules positively (I) and negatively (J) associated with IMCV.K. Circos plot visualizing co-abundances of SGBs in modules associated with IMCV and metabolic pathways/metabolites of interest. The interior demonstrates pairwise Spearman correlations between SGB relative abundances across the cohort. Spearman correlations for each SGB with ICMV are shown. Spearman correlation coefficients are shown between each SGB and each metabolic pathway or metabolite identified previously and with IFN gene expression signatures in cMoA, cMoB, ncMo and mNK_A
